# KCTD17 (potassium channel tetramerization domain containing 17)

Organism: Homo sapiens
Source: UbiBrowser, known E3 ligase substrates

E3 family: Other

Substrates (1):
- TCHP (trichoplein keratin filament binding): PMID 25270598
